heparan sulfate N-deacetylase/N-sulfotransferase NDST3
KEGG ortholog K02578
Symbol: NDST3
EC: 3.5.1.-, 2.8.2.8

Reactions catalysed:
Poly[(1->4)-beta-D-glucuronosyl-(1->4)-N-acetyl-alpha-D-glucosaminyl] + H2O <=> Heparosan D-glucuronate + Acetate (R13046)
3'-Phosphoadenylyl sulfate + Heparosan D-glucuronate <=> Adenosine 3',5'-bisphosphate + Heparosan-N-sulfate D-glucuronate (R13047)

Pathways:
Glycosaminoglycan biosynthesis - heparan sulfate / heparin (map00534)
Metabolic pathways (map01100)

Modules:
Glycosaminoglycan biosynthesis, heparan sulfate backbone (M00059)

Functional classification:
KEGG Orthology (KO) > Brite Hierarchies > Protein families: metabolism > Glycosyltransferases
Enzymes > 2. Transferases > 2.8  Transferring sulfur-containing groups > 2.8.2  Sulfotransferases > 2.8.2.8  [heparan sulfate]-glucosamine N-sulfotransferase
Glycosyltransferases > Unclassified > Sulfotransferases

Genes in model organisms:
Homo sapiens (human): NDST3
Mus musculus (house mouse): Ndst3
Rattus norvegicus (rat): Ndst3

Cross-references:
GO: 0102140 0015016

References:
Aikawa J and Esko JD. Molecular cloning and expression of a third member of the heparan sulfate/heparin GlcNAc N-deacetylase/ N-sulfotransferase family. J Biol Chem 274:2690-5 (1999) PMID:9915799
